Relations of Homo sapiens PARD3 in Comparative Toxicogenomics Database, through Pathway Commons
This database curates links between chemicals and genes. Its gene-to-gene pairs are inferred by rule, often only because both genes are linked to the same chemical, so the cited papers may not show a direct effect.

PARD3 has its expression controlled by INS [PMID 28628672].
PARD3 has its state changed by AQP7 [PMID 11972053, 32406909]; AQP9 [PMID 11972053, 19341753, 32406909]; AS3MT [PMID 28537708, 32406909]; CTSL [PMID 23968587, 32406909]; GSTO1 [PMID 16930657, 32406909]; PNP [PMID 12928150, 19248796, 32406909]; SLCO1B1 [PMID 16479312, 32406909].
PARD3 is affected by 2,2',4,4'-Tetrabromodiphenyl ether [PMID 19095052]; 3-isobutyl-1-methyl-7H-xanthine [PMID 28628672]; Arsenic [PMID 25304211]; FR900359 [PMID 37730182]; Vitamin E [PMID 19244175]; aflatoxin B1 [PMID 30157460]; all-trans-retinoic acid [PMID 33167477]; amphotericin B [PMID 20849824]; aristolochic acid A [PMID 33212167]; arsenite(3-) [PMID 23974009, 32406909]; avobenzone [PMID 31016361]; benzo[a]pyrene [PMID 19770486, 20106945, 21632981, 21715664, 22316170, 26238291 and 2 more]; benzo[a]pyrene diol epoxide I [PMID 26238291]; bisphenol A [PMID 21786754, 22576693, 25181051, 28505145, 28628672, 29275510 and 3 more]; caffeine [PMID 35688186]; cisplatin [PMID 20849824, 25270620]; copper(II) sulfate [PMID 19549813]; coumarin [PMID 35688186]; coumestrol [PMID 19167446]; cyclophosphamide [PMID 20849824]; cyclosporin A [PMID 25562108]; dexamethasone [PMID 28628672]; dibenzo[a,l]pyrene [PMID 31255691]; doxorubicin [PMID 29803840]; fulvestrant [PMID 31601247].
PARD3 is affected by gold molecular entity [PMID 34973136]; indometacin [PMID 28628672]; ivermectin [PMID 32959892]; leflunomide [PMID 28988120]; methyl methanesulfonate [PMID 23649840]; nickel atom [PMID 24768652, 25583101]; permethrin [PMID 37047231]; quercetin [PMID 35688186]; sunitinib [PMID 31533062]; tert-butyl hydroperoxide [PMID 15336504]; testosterone enanthate [PMID 17440010]; valproic acid [PMID 23179753, 25979313, 29154799].
PARD3 is in a complex with G3BP1.